Predicted human protein complexes, hu.MAP 2.0, confidence level 2 of 5 (1 is the highest)

Complex 04485: CKMT1A;CKMT1B, PDCD6IP, PLPBP
Complex 04493: TRAF3IP3, FGFR1OP2, STRIP2
Complex 04500: THOC6, THOC3, THOC2, THOC1, THOC7, THOC5
Complex 04504: SMARCD1, DPF1
Complex 04505: EBNA1BP2, RSL1D1, BRIX1, DDX24, NOP56, RRS1, LLPH
Complex 04509: BTN2A2, BTN2A1
Complex 04510: BTBD2, BTBD1
Complex 04511: POTEE, PMM1, PMM2
Complex 04513: POLR2F, POLR2K
Complex 04514: SEC31A, SCYL1
Complex 04525: HNRNPR, FUS, ZFR
Complex 04526: FCHO2, DAB2
Complex 04527: ACVR2B, DLK1
Complex 04536: SCARA3, CD3E
Complex 04538: HAUS2, HAUS6, HAUS5, HAUS1, HAUS4, HAUS8, HAUS7, HAUS3
Complex 04546: KCNJ5, KCNJ3
Complex 04547: LPIN2, LPIN1, LPIN3
Complex 04548: OGDHL, OGDH, DLST, PDHX, KGD4, DLAT, DLD
Complex 04549: SPTAN1, ACTBL2, ACTB
Complex 04556: ELMO2, ELMO1, DOCK3, DOCK4, DOCK1
Complex 04571: USF2, USF1
Complex 04572: UGT1A10, UGT1A7, UGT1A9
Complex 04573: TXNDC17, UBQLN2, IDH2
Complex 04575: SSX2;SSX2B, SSX3, SSX7, SSX2, SSX6P
Complex 04577: ATXN7L3, ATXN7L2, ATXN7L1, USP27X, USP22
Complex 04582: TRIP6, WTIP
Complex 04596: PDLIM5, RWDD2B
Complex 04598: DGUOK, DCK
Complex 04611: SHC3, SHC4
Complex 04613: CORO1A, TJAP1, CORO6
Complex 04618: H2BC18, RBM34, NOP16, KRR1, PWP1
Complex 04622: SHARPIN, LRSAM1, LIPF
Complex 04627: CDKN2AIP, PSPC1, NONO, XRN2
Complex 04638: STAM2, STAM, HGS
Complex 04642: SDHAF4, SDHAF2, SDHA, SDHB
Complex 04655: MYL12B, MYO18A, MYL6
Complex 04657: GBP7, GBP6
Complex 04659: EIF2S2, CDC123, PRMT7
Complex 04666: RANBP17, GYPB
Complex 04669: CAPNS2, LIX1L, CAST